FAN1 (Homo sapiens): relations recorded in Comparative Toxicogenomics Database
This database curates links between chemicals and genes. Its gene-to-gene pairs are inferred by rule, often only because both genes are linked to the same chemical, so the cited papers may not show a direct effect.

FAN1 has its expression controlled by INS [PMID 28628672].
FAN1 is affected by (-)-epigallocatechin 3-gallate [PMID 22079256]; 2,3,7,8-tetrachlorodibenzodioxine [PMID 20106945, 21632981]; 3-isobutyl-1-methyl-7H-xanthine [PMID 28628672]; 4,4'-sulfonyldiphenol [PMID 28628672]; FR900359 [PMID 37730182]; N(alpha)-methyl-L-tryptophan [PMID 31054353]; Resveratrol [PMID 23557933]; Selenium [PMID 19244175]; all-trans-retinoic acid [PMID 33167477]; arsenite(3-) [PMID 23974009]; benzo[a]pyrene [PMID 27901495]; bisphenol A [PMID 25047013, 25181051]; clozapine [PMID 34122009]; copper(II) sulfate [PMID 19549813]; cyclosporin A [PMID 27989131]; dexamethasone [PMID 28628672]; doxorubicin [PMID 29803840]; indometacin [PMID 28628672]; paracetamol [PMID 21420995]; potassium chromate [PMID 22079256]; quercetin [PMID 19729006]; temozolomide [PMID 31758290]; urethane [PMID 28818685]; valproic acid [PMID 25979313].